Oxeladin tannate (JAN)
KEGG drug D09818

## Efficacy
- Antitussive

## Classification
- Anatomical Therapeutic Chemical (ATC) classification > R RESPIRATORY SYSTEM > R05 COUGH AND COLD PREPARATIONS > R05D COUGH SUPPRESSANTS, EXCL. COMBINATIONS WITH EXPECTORANTS > R05DB Other cough suppressants > R05DB09 Oxeladin

## Comment
- ATC code: R05DB09
- Chemical structure group: DG01086

## Cross-references
- PubChem: 124490558
